Caption: Cell metabolic cartoon constructed from the annotation of the nearly completely sequenced LK70 and WS110 comammox genomes and the metatranscriptomic data. Numbers at pathway steps match the numeric enzyme identifiers in . The diameters of circles represent the transcript abundances of the respective genes.
Paper: Activity and Metabolic Versatility of Complete Ammonia Oxidizers in Full-Scale Wastewater Treatment Systems. Yuchun Yang, et al. mBio. 2020 Mar-Apr;11(2):e03175-19. PMC7078480, F2
Pathway figure: Cell metabolic cartoon constructed from the annotation of the nearly completely sequenced LK70 and WS110 comammox genomes and the metatranscriptomic data
